STIP-USP7-p53 complex
Homo sapiens, CORUM

Synonyms: TFIP11-USP7-TP53 complex
Functions: nucleoplasm; protein stabilization
Cell line: U2-OS cells
Purification: coimmunoprecipitation
Reference: PMID 26460617

Subunits (3):
- TFIP11 (tuftelin interacting protein 11): Tuftelin-interacting protein 11
- TP53 (tumor protein p53): Cellular tumor antigen p53
- USP7 (ubiquitin specific peptidase 7): Ubiquitin carboxyl-terminal hydrolase 7
